Compound: C20821
KEGG compound C20821
Also called: Carbapenem biosynthesis intermediate 6

Properties
- Formula: C8H9NO3
- Exact mass: 167.0582
- Mol weight: 167.16

Reactions
- C20821 + Pantetheine <=> OA-6129 A (R10749)

Pathways
- Carbapenem biosynthesis (map00332)
- Biosynthesis of secondary metabolites (map01110)

Cross-references
- PubChem: 254741287
